2-deoxy-D-ribose 1-phosphate degradation in Mycoplasmoides pirum (Mycoplasma pirum)

Class: Carbohydrate degradation

Sub-pathway: D-glyceraldehyde 3-phosphate and acetaldehyde from 2-deoxy-alpha-D-ribose 1-phosphate
Step 2 of 2: Deoxyribose-phosphate aldolase, gene deoC, UniProt P47722, EC 4.1.2.4
  2-deoxy-D-ribose 5-phosphate = D-glyceraldehyde 3-phosphate + acetaldehyde [RHEA:12821]
  Location: Cytoplasm
  Evidence for the pathway: by sequence model
